Tmem94 (MGI:MGI:1919197)
Organism: Mus musculus
Type: Gene Ontology causal activity model

Annotated activities:
- Tmem94 has no recorded molecular function [no data found: GO_REF:0000015]
- Tmem94 acts causally upstream of or within embryonic heart tube development [mutant phenotype: PMID 30526868]
- Tmem94 acts causally upstream of or within embryonic brain development [mutant phenotype: PMID 30526868]